trans-keto-meroacyl-pks13-ks (cpd28639) in ModelSEED biochemistry

MetaCyc trans-keto-meroacyl-pks13-ks

Formed in:
- trans-keto-meroacyl-pks13 <=> trans-keto-meroacyl-pks13-ks (rxn26710, EC 2.1.1.-)
Consumed in:
- 2-carboxyl-cerotoyl-pks13 + trans-keto-meroacyl-pks13-ks <=> CO2 + 3-oxo-C87-trans-keto-mycolate-pks13 (rxn26719, EC 2.1.1.-)